AR: innate immunity interactions
Curated in InnateDB. Organism: Homo sapiens.

- BMI1 physically associates with AR (physical association; AR DNA). coimmunoprecipitation, epithelial cell, prostate gland, PMID 24457600
- EED physically associates with AR (physical association; AR DNA). anti bait coimmunoprecipitation, epithelial cell, prostate gland, PMID 24457600
- NFAT5 physically associates with AR promoter (physical association; AR DNA). electrophoretic mobility supershift assay, epithelial cell, embryonic kidney cell line, PMID 20080774
- PLCG1 physically associates with AR promoter (physical association; AR DNA). electrophoretic mobility supershift assay, epithelial cell, embryonic kidney cell line, PMID 20080774
- RNF2 (RING1B) physically associates with AR (physical association; AR DNA). anti bait coimmunoprecipitation, epithelial cell, prostate gland, PMID 24457600